D-alanine biosynthesis in Streptococcus uberis (strain ATCC BAA-854 / 0140J)

Class: Amino-acid biosynthesis

Sub-pathway: D-alanine from L-alanine
Step 1 of 1: Alanine racemase, gene alr (SUB1535), UniProt B9DVI3, EC 5.1.1.1
  L-alanine = D-alanine [RHEA:20249]
  Cofactors: pyridoxal 5'-phosphate
  Evidence for the pathway: by sequence model
